Organism: Sodalis glossinidius (strain morsitans)

Sub-pathway: oxaloacetate from (S)-malate (quinone route)
Step 1 of 1: Probable malate:quinone oxidoreductase, gene mqo (SG1751), UniProt Q2NS49, EC 1.1.5.4
  (S)-malate + a quinone = a quinol + oxaloacetate [RHEA:46012]
  Cofactors: FAD
  Evidence for the pathway: by sequence model

Sub-pathway: succinate from succinyl-CoA (ligase route)
Step 1 of 1: Succinate--CoA ligase [ADP-forming] subunit beta, gene sucC (SG0878), UniProt Q2NUM2, EC 6.2.1.5
  succinyl-CoA + ADP + phosphate => succinate + ATP + CoA [RHEA:17661]
  succinyl-CoA + GDP + phosphate => GTP + succinate + CoA [RHEA:22120]
  Cofactors: Mg(2+)
  Evidence for the pathway: by sequence model

Pathway: tricarboxylic acid cycle (carbohydrate metabolism) in Sodalis glossinidius (strain morsitans).
